Relations of Homo sapiens FARSA in PathBank, through Pathway Commons
The pairs below are inferred automatically from reactions and complexes. Any citations are for those, not for the pair itself.

FARSA catalyses a step that precedes the step catalysed by ADSL; AK1; AMPD1 [PMID 1429593, 9857047, 11858721]; APRT; ASNS; DARS1; ENPP1; EPRS1; NARS1; PRPS1L1; SEPHS2.